Cisplatin
Canis lupus familiaris, Comparative Toxicogenomics Database, MeSH D002945

Effects on cell and tissue processes:
- Cisplatin results in increased apoptotic process, in Ligaments, Fibroblasts, Cells, Cultured (PMID 20980060)
